EC 3.5.1.4: amidase (BRENDA) (part 5 of 8)
Reaction: a monocarboxylic acid amide + H2O = a monocarboxylate + NH3

Kaczocha, M.; Hermann, A.; Glaser, S.T.; Bojesen, I.N.; Deutsch, D.G. Anandamide uptake is consistent with rate-limited diffusion and is regulated by the degree of its hydrolysis by fatty acid amide hydrolase (2006), J. Biol. Chem., 281, 9066-9075.
Organisms: Rattus norvegicus
Natural substrates and products: anandamide + H2O -> arachidonic acid + ethanolamine
Inhibitors (-): CAY10400; OMDM2 (0.01 mM, 16% inhibition); UCM707; URB597; VDM11
IC50: 0.0000005 mM for CAY10400; 0.000002 mM for URB597; 0.005 mM for VDM11; 0.05 mM for UCM707
Source tissue: RBL-2H3 cell (basophilic leukemia cell. Anandamide uptake is consistent with rate-limited diffusion and is regulated by the degree of its hydrolysis by fatty acid amide hydrolase)

Hardouin, C.; Kelso, M.J.; Romero, F.A.; Rayl, T.J.; Leung, D.; Hwang, I.; Cravatt, B.F.; Boger, D.L. Structure-activity relationships of alpha-ketooxazole inhibitors of fatty acid amide hydrolase (2007), J. Med. Chem., 50, 3359-3368.
Organisms: Homo sapiens, Rattus norvegicus
Protein: expressed in Escherichia coli [Rattus norvegicus]
Substrates and products: oleamide + H2O -> ? [Homo sapiens, Rattus norvegicus]
Inhibitors (-): 1-(5-pyridin-2-yl-1,3-oxazol-2-yl)-7-(2-thienyl)heptan-1-one [Rattus norvegicus]; 1-(5-pyridin-2-yl-1,3-oxazol-2-yl)-7-(3-thienyl)heptan-1-one [Rattus norvegicus]; 1-(5-pyridin-2-yl-1,3-oxazol-2-yl)-7-[2-(trifluoromethyl)phenyl]hept-6-yn-1-one [Rattus norvegicus]; 1-(5-pyridin-2-yl-1,3-oxazol-2-yl)-7-[2-(trifluoromethyl)phenyl]heptan-1-one [Rattus norvegicus]; 1-(5-pyridin-2-yl-1,3-oxazol-2-yl)-7-[3-(trifluoromethyl)phenyl]hept-6-yn-1-one [Rattus norvegicus]; 1-(5-pyridin-2-yl-1,3-oxazol-2-yl)-7-[3-(trifluoromethyl)phenyl]heptan-1-one [Rattus norvegicus]; 1-(5-pyridin-2-yl-1,3-oxazol-2-yl)-7-[4-(trifluoromethyl)phenyl]hept-6-yn-1-one [Rattus norvegicus]; 1-(5-pyridin-2-yl-1,3-oxazol-2-yl)-7-[4-(trifluoromethyl)phenyl]heptan-1-one [Rattus norvegicus]; 11-phenyl-1-(5-pyridin-2-yl-1,3-oxazol-2-yl)undecan-1-one [Rattus norvegicus]; 2-(4-phenylbutoxy)-1-(5-pyridin-2-yl-1,3-oxazol-2-yl)ethanone [Rattus norvegicus]; 2-chloro-1-(5-pyridin-2-yl-1,3-oxazol-2-yl)ethanone [Rattus norvegicus]; 2-hydroxy-7-phenyl-1-(5-pyridin-2-yl-1,3-oxazol-2-yl)heptan-1-one [Rattus norvegicus]; 2-[(4-phenylbutyl)sulfinyl]-1-(5-pyridin-2-yl-1,3-oxazol-2-yl)ethanone [Rattus norvegicus]; 2-[(4-phenylbutyl)sulfonyl]-1-(5-pyridin-2-yl-1,3-oxazol-2-yl)ethanone [Rattus norvegicus]; 2-[(4-phenylbutyl)thio]-1-(5-pyridin-2-yl-1,3-oxazol-2-yl)ethanone [Rattus norvegicus]; 2-[3-(benzyloxy)phenoxy]-1-(5-pyridin-2-yl-1,3-oxazol-2-yl)ethanone [Rattus norvegicus]; 2-[4-(benzyloxy)phenoxy]-1-(5-pyridin-2-yl-1,3-oxazol-2-yl)ethanone [Rattus norvegicus]; 2-[methyl(4-phenylbutyl)amino]-1-(5-pyridin-2-yl-1,3-oxazol-2-yl)ethanol [Rattus norvegicus]; 3-(2-naphthyl)-1-(5-pyridin-2-yl-1,3-oxazol-2-yl)propan-1-one [Rattus norvegicus]; 3-(3-phenylpropoxy)-1-(5-pyridin-2-yl-1,3-oxazol-2-yl)propan-1-one [Rattus norvegicus]; 3-(4-anilinophenyl)-1-(5-pyridin-2-yl-1,3-oxazol-2-yl)propan-1-one [Rattus norvegicus]; 3-(4-benzylphenyl)-1-(5-pyridin-2-yl-1,3-oxazol-2-yl)propan-1-one [Rattus norvegicus]; 3-(4-phenoxyphenyl)-1-(5-pyridin-2-yl-1,3-oxazol-2-yl)propan-1-one [Rattus norvegicus]; 3-hydroxy-7-phenyl-1-(5-pyridin-2-yl-1,3-oxazol-2-yl)heptan-1-one [Rattus norvegicus]; 3-[3-(benzyloxy)phenyl]-1-(5-pyridin-2-yl-1,3-oxazol-2-yl)propan-1-one [Rattus norvegicus]; 3-[4-(benzyloxy)cyclohexa-1,5-dien-1-yl]-1-[1,3]oxazolo[4,5-b]pyridin-2-ylpropan-1-one [Rattus norvegicus]; 3-[4-(benzyloxy)phenyl]-1-(5-pyridin-2-yl-1,3-oxazol-2-yl)propan-1-one [Homo sapiens, Rattus norvegicus]; 3-[4-(phenylthio)phenyl]-1-(5-pyridin-2-yl-1,3-oxazol-2-yl)propan-1-one [Rattus norvegicus]; 3-[4-[hydroxy(phenyl)methyl]cyclohexa-1,5-dien-1-yl]-1-(5-pyridin-2-yl-1,3-oxazol-2-yl)propan-1-one [Homo sapiens, Rattus norvegicus]; 3-[methyl(3-phenylpropyl)amino]-1-(5-pyridin-2-yl-1,3-oxazol-2-yl)propan-1-one [Rattus norvegicus]; 4-(2-phenylethoxy)-1-(5-pyridin-2-yl-1,3-oxazol-2-yl)butan-1-one [Rattus norvegicus]; 4-hydroxy-7-phenyl-1-(5-pyridin-2-yl-1,3-oxazol-2-yl)heptan-1-one [Rattus norvegicus]; 4-phenyl-1-(5-pyridin-2-yl-1,3-oxazol-2-yl)butan-1-one [Rattus norvegicus]; 4-[methyl(2-phenylethyl)amino]-1-(5-pyridin-2-yl-1,3-oxazol-2-yl)butan-1-one [Rattus norvegicus]; 5-(benzyloxy)-1-(5-pyridin-2-yl-1,3-oxazol-2-yl)pentan-1-one [Rattus norvegicus]; 5-(benzylsulfinyl)-1-(5-pyridin-2-yl-1,3-oxazol-2-yl)pentan-1-one [Rattus norvegicus]; 5-(benzylthio)-1-(5-pyridin-2-yl-1,3-oxazol-2-yl)pentan-1-one [Homo sapiens, Rattus norvegicus]; 5-hydroxy-7-phenyl-1-(5-pyridin-2-yl-1,3-oxazol-2-yl)heptan-1-one [Rattus norvegicus]; 5-phenyl-1-(5-pyridin-2-yl-1,3-oxazol-2-yl)pentan-1-one [Rattus norvegicus]; 5-[benzyl(methyl)amino]-1-(5-pyridin-2-yl-1,3-oxazol-2-yl)pentan-1-one [Homo sapiens, Rattus norvegicus]; 6-(phenylsulfinyl)-1-(5-pyridin-2-yl-1,3-oxazol-2-yl)hexan-1-one [Rattus norvegicus]; 6-(phenylsulfonyl)-1-(5-pyridin-2-yl-1,3-oxazol-2-yl)hexan-1-one [Rattus norvegicus]; 6-(phenylthio)-1-(5-pyridin-2-yl-1,3-oxazol-2-yl)hexan-1-one [Rattus norvegicus]; 6-hydroxy-7-phenyl-1-(5-pyridin-2-yl-1,3-oxazol-2-yl)heptan-1-one [Rattus norvegicus]
Inhibitors (-): 6-oxo-N-phenyl-6-(5-pyridin-2-yl-1,3-oxazol-2-yl)hexanamide [Rattus norvegicus]; 6-phenoxy-1-(5-pyridin-2-yl-1,3-oxazol-2-yl)hexan-1-one [Rattus norvegicus]; 6-phenyl-1-(5-pyridin-2-yl-1,3-oxazol-2-yl)hexan-1-one [Rattus norvegicus]; 6-[methyl(phenyl)amino]-1-(5-pyridin-2-yl-1,3-oxazol-2-yl)hexan-1-one [Rattus norvegicus]; 7-(2,3-dichlorophenyl)-1-(5-pyridin-2-yl-1,3-oxazol-2-yl)hept-6-yn-1-one [Rattus norvegicus]; 7-(2,3-dichlorophenyl)-1-(5-pyridin-2-yl-1,3-oxazol-2-yl)heptan-1-one [Homo sapiens, Rattus norvegicus]; 7-(2-chlorophenyl)-1-(5-pyridin-2-yl-1,3-oxazol-2-yl)hept-6-yn-1-one [Rattus norvegicus]; 7-(2-chlorophenyl)-1-(5-pyridin-2-yl-1,3-oxazol-2-yl)heptan-1-one [Rattus norvegicus]; 7-(2-fluorophenyl)-1-(5-pyridin-2-yl-1,3-oxazol-2-yl)hept-6-yn-1-one [Rattus norvegicus]; 7-(2-fluorophenyl)-1-(5-pyridin-2-yl-1,3-oxazol-2-yl)heptan-1-one [Rattus norvegicus]; 7-(2-methoxyphenyl)-1-(5-pyridin-2-yl-1,3-oxazol-2-yl)heptan-1-one [Rattus norvegicus]; 7-(2-methylphenyl)-1-(5-pyridin-2-yl-1,3-oxazol-2-yl)heptan-1-one [Rattus norvegicus]; 7-(2-nitrophenyl)-1-(5-pyridin-2-yl-1,3-oxazol-2-yl)hept-6-yn-1-one [Rattus norvegicus]; 7-(3-aminophenyl)-1-(5-pyridin-2-yl-1,3-oxazol-2-yl)heptan-1-one [Rattus norvegicus]; 7-(3-chlorophenyl)-1-(5-pyridin-2-yl-1,3-oxazol-2-yl)hept-6-yn-1-one [Rattus norvegicus]; 7-(3-chlorophenyl)-1-(5-pyridin-2-yl-1,3-oxazol-2-yl)heptan-1-one [Rattus norvegicus]; 7-(3-fluorophenyl)-1-(5-pyridin-2-yl-1,3-oxazol-2-yl)hept-6-yn-1-one [Rattus norvegicus]; 7-(3-fluorophenyl)-1-(5-pyridin-2-yl-1,3-oxazol-2-yl)heptan-1-one [Rattus norvegicus]; 7-(3-methoxyphenyl)-1-(5-pyridin-2-yl-1,3-oxazol-2-yl)heptan-1-one [Rattus norvegicus]; 7-(3-methylphenyl)-1-(5-pyridin-2-yl-1,3-oxazol-2-yl)heptan-1-one [Rattus norvegicus]; 7-(3-nitrophenyl)-1-(5-pyridin-2-yl-1,3-oxazol-2-yl)hept-6-yn-1-one [Rattus norvegicus]; 7-(4-aminophenyl)-1-(5-pyridin-2-yl-1,3-oxazol-2-yl)heptan-1-one [Rattus norvegicus]; 7-(4-chlorophenyl)-1-(5-pyridin-2-yl-1,3-oxazol-2-yl)hept-6-yn-1-one [Rattus norvegicus]; 7-(4-chlorophenyl)-1-(5-pyridin-2-yl-1,3-oxazol-2-yl)heptan-1-one [Rattus norvegicus]; 7-(4-fluorophenyl)-1-(5-pyridin-2-yl-1,3-oxazol-2-yl)hept-6-yn-1-one [Rattus norvegicus]; 7-(4-fluorophenyl)-1-(5-pyridin-2-yl-1,3-oxazol-2-yl)heptan-1-one [Rattus norvegicus]; 7-(4-methoxyphenyl)-1-(5-pyridin-2-yl-1,3-oxazol-2-yl)heptan-1-one [Rattus norvegicus]; 7-(4-methylphenyl)-1-(5-pyridin-2-yl-1,3-oxazol-2-yl)heptan-1-one [Rattus norvegicus]; 7-(4-nitrophenyl)-1-(5-pyridin-2-yl-1,3-oxazol-2-yl)hept-6-yn-1-one [Rattus norvegicus]; 7-(4-nitrophenyl)-1-(5-pyridin-2-yl-1,3-oxazol-2-yl)heptan-1-one [Rattus norvegicus]; 7-hydroxy-7-phenyl-1-(5-pyridin-2-yl-1,3-oxazol-2-yl)heptan-1-one [Rattus norvegicus]; 7-naphthalen-1-yl-1-(5-pyridin-2-yl-1,3-oxazol-2-yl)heptan-1-one [Rattus norvegicus]; 7-naphthalen-2-yl-1-(5-pyridin-2-yl-1,3-oxazol-2-yl)heptan-1-one [Rattus norvegicus]; 7-phenyl-1-(5-pyridin-2-yl-1,3-oxazol-2-yl)hept-6-yn-1-one [Rattus norvegicus]; 7-phenyl-1-(5-pyridin-2-yl-1,3-oxazol-2-yl)heptan-1-one [Rattus norvegicus]; 7-pyridin-2-yl-1-(5-pyridin-2-yl-1,3-oxazol-2-yl)hept-6-yn-1-one [Rattus norvegicus]; 7-pyridin-2-yl-1-(5-pyridin-2-yl-1,3-oxazol-2-yl)heptan-1-one [Rattus norvegicus]; 7-pyridin-3-yl-1-(5-pyridin-2-yl-1,3-oxazol-2-yl)hept-6-yn-1-one [Rattus norvegicus]; 7-pyridin-3-yl-1-(5-pyridin-2-yl-1,3-oxazol-2-yl)heptan-1-one [Rattus norvegicus]; 7-pyridin-4-yl-1-(5-pyridin-2-yl-1,3-oxazol-2-yl)hept-6-yn-1-one [Rattus norvegicus]; 7-[2-(methylsulfanyl)phenyl]-1-(5-pyridin-2-yl-1,3-oxazol-2-yl)heptan-1-one [Rattus norvegicus]; 7-[3-(methylsulfanyl)phenyl]-1-(5-pyridin-2-yl-1,3-oxazol-2-yl)heptan-1-one [Rattus norvegicus]; 7-[3-(tert-butylamino)phenyl]-1-(5-pyridin-2-yl-1,3-oxazol-2-yl)heptan-1-one [Rattus norvegicus]; 7-[4-(methylsulfanyl)phenyl]-1-(5-pyridin-2-yl-1,3-oxazol-2-yl)heptan-1-one [Rattus norvegicus]; 7-[4-(tert-butylamino)phenyl]-1-(5-pyridin-2-yl-1,3-oxazol-2-yl)heptan-1-one [Rattus norvegicus]; 8-phenyl-1-(5-pyridin-2-yl-1,3-oxazol-2-yl)octan-1-one [Rattus norvegicus]
Inhibitors (-): 9-phenyl-1-(5-pyridin-2-yl-1,3-oxazol-2-yl)nonan-1-one [Rattus norvegicus]; cyclopentyl(5-pyridin-2-yl-1,3-oxazol-2-yl)methanone [Rattus norvegicus]; cyclopropyl(5-pyridin-2-yl-1,3-oxazol-2-yl)methanone [Rattus norvegicus]; methyl 2-[7-oxo-7-(5-pyridin-2-yl-1,3-oxazol-2-yl)hept-1-yn-1-yl]benzoate [Rattus norvegicus]; methyl 2-[7-oxo-7-(5-pyridin-2-yl-1,3-oxazol-2-yl)heptyl]benzenesulfinate [Rattus norvegicus]; methyl 2-[7-oxo-7-(5-pyridin-2-yl-1,3-oxazol-2-yl)heptyl]benzoate [Rattus norvegicus]; methyl 3-[7-oxo-7-(5-pyridin-2-yl-1,3-oxazol-2-yl)hept-1-yn-1-yl]benzoate [Rattus norvegicus]; methyl 3-[7-oxo-7-(5-pyridin-2-yl-1,3-oxazol-2-yl)heptyl]benzenesulfinate [Rattus norvegicus]; methyl 3-[7-oxo-7-(5-pyridin-2-yl-1,3-oxazol-2-yl)heptyl]benzoate [Rattus norvegicus]; methyl 4-[7-oxo-7-(5-pyridin-2-yl-1,3-oxazol-2-yl)hept-1-yn-1-yl]benzoate [Rattus norvegicus]; methyl 4-[7-oxo-7-(5-pyridin-2-yl-1,3-oxazol-2-yl)heptyl]benzenesulfinate [Rattus norvegicus]; methyl 4-[7-oxo-7-(5-pyridin-2-yl-1,3-oxazol-2-yl)heptyl]benzoate [Rattus norvegicus]; methyl 5-oxo-5-(5-pyridin-2-yl-1,3-oxazol-2-yl)pentanoate [Rattus norvegicus]; methyl 6-oxo-6-(5-pyridin-2-yl-1,3-oxazol-2-yl)hexanoate [Rattus norvegicus]; N-benzyl-5-oxo-5-(5-pyridin-2-yl-1,3-oxazol-2-yl)pentanamide [Rattus norvegicus]; tert-butyl [3-[7-oxo-7-(5-pyridin-2-yl-1,3-oxazol-2-yl)hept-1-yn-1-yl]phenyl]carbamate [Rattus norvegicus]; tert-butyl [4-[7-oxo-7-(5-pyridin-2-yl-1,3-oxazol-2-yl)hept-1-yn-1-yl]phenyl]carbamate [Rattus norvegicus]
Ki: 0.00000038 mM for 3-[4-(benzyloxy)cyclohexa-1,5-dien-1-yl]-1-[1,3]oxazolo[4,5-b]pyridin-2-ylpropan-1-one [Rattus norvegicus]; 0.00000045 mM for 3-[4-(benzyloxy)phenyl]-1-(5-pyridin-2-yl-1,3-oxazol-2-yl)propan-1-one [Homo sapiens]; 0.00000048 mM for 7-(3-nitrophenyl)-1-(5-pyridin-2-yl-1,3-oxazol-2-yl)hept-6-yn-1-one [Rattus norvegicus]; 0.0000006 mM for 5-(benzylthio)-1-(5-pyridin-2-yl-1,3-oxazol-2-yl)pentan-1-one [Homo sapiens]; 0.00000075 mM for 3-(2-naphthyl)-1-(5-pyridin-2-yl-1,3-oxazol-2-yl)propan-1-one [Rattus norvegicus]; 0.0000009 mM for 7-(2,3-dichlorophenyl)-1-(5-pyridin-2-yl-1,3-oxazol-2-yl)heptan-1-one [Rattus norvegicus]; 0.0000009 mM for 7-(3-chlorophenyl)-1-(5-pyridin-2-yl-1,3-oxazol-2-yl)heptan-1-one [Rattus norvegicus]; 0.000001 mM for 3-[4-[hydroxy(phenyl)methyl]cyclohexa-1,5-dien-1-yl]-1-(5-pyridin-2-yl-1,3-oxazol-2-yl)propan-1-one [Rattus norvegicus]; 0.000001 mM for 1-(5-pyridin-2-yl-1,3-oxazol-2-yl)-7-[3-(trifluoromethyl)phenyl]heptan-1-one [Rattus norvegicus]; 0.000001 mM for methyl 2-[7-oxo-7-(5-pyridin-2-yl-1,3-oxazol-2-yl)heptyl]benzoate [Rattus norvegicus]; 0.0000012 mM for 7-(2,3-dichlorophenyl)-1-(5-pyridin-2-yl-1,3-oxazol-2-yl)heptan-1-one [Homo sapiens]; 0.0000013 mM for 3-[4-(benzyloxy)phenyl]-1-(5-pyridin-2-yl-1,3-oxazol-2-yl)propan-1-one [Rattus norvegicus]; 0.0000013 mM for methyl 3-[7-oxo-7-(5-pyridin-2-yl-1,3-oxazol-2-yl)heptyl]benzenesulfinate [Rattus norvegicus]; 0.0000015 mM for methyl 4-[7-oxo-7-(5-pyridin-2-yl-1,3-oxazol-2-yl)heptyl]benzoate [Rattus norvegicus]; 0.0000017 mM for 7-(2-fluorophenyl)-1-(5-pyridin-2-yl-1,3-oxazol-2-yl)heptan-1-one [Rattus norvegicus]; 0.0000019 mM for 7-(2-chlorophenyl)-1-(5-pyridin-2-yl-1,3-oxazol-2-yl)heptan-1-one [Rattus norvegicus]; 0.0000019 mM for methyl 3-[7-oxo-7-(5-pyridin-2-yl-1,3-oxazol-2-yl)heptyl]benzoate [Rattus norvegicus]; 0.000002 mM for 3-(4-anilinophenyl)-1-(5-pyridin-2-yl-1,3-oxazol-2-yl)propan-1-one [Rattus norvegicus]; 0.0000022 mM for 3-[4-(phenylthio)phenyl]-1-(5-pyridin-2-yl-1,3-oxazol-2-yl)propan-1-one [Rattus norvegicus]; 0.0000022 mM for 7-(3-fluorophenyl)-1-(5-pyridin-2-yl-1,3-oxazol-2-yl)heptan-1-one [Rattus norvegicus]; 0.0000024 mM for 7-[3-(tert-butylamino)phenyl]-1-(5-pyridin-2-yl-1,3-oxazol-2-yl)heptan-1-one [Rattus norvegicus]; 0.0000025 mM for 7-(3-methoxyphenyl)-1-(5-pyridin-2-yl-1,3-oxazol-2-yl)heptan-1-one [Rattus norvegicus]; 0.0000025 mM for 7-[4-(methylsulfanyl)phenyl]-1-(5-pyridin-2-yl-1,3-oxazol-2-yl)heptan-1-one [Rattus norvegicus]; 0.0000026 mM for 7-naphthalen-1-yl-1-(5-pyridin-2-yl-1,3-oxazol-2-yl)heptan-1-one [Rattus norvegicus]; 0.0000028 mM for 7-(4-methylphenyl)-1-(5-pyridin-2-yl-1,3-oxazol-2-yl)heptan-1-one [Rattus norvegicus]; 0.0000029 mM for 5-[benzyl(methyl)amino]-1-(5-pyridin-2-yl-1,3-oxazol-2-yl)pentan-1-one [Homo sapiens]; 0.000003 mM for 6-(phenylthio)-1-(5-pyridin-2-yl-1,3-oxazol-2-yl)hexan-1-one [Rattus norvegicus]; 0.000003 mM for 7-(2-methylphenyl)-1-(5-pyridin-2-yl-1,3-oxazol-2-yl)heptan-1-one [Rattus norvegicus]; 0.000003 mM for 7-(4-aminophenyl)-1-(5-pyridin-2-yl-1,3-oxazol-2-yl)heptan-1-one [Rattus norvegicus]; 0.0000032 mM for 3-(4-benzylphenyl)-1-(5-pyridin-2-yl-1,3-oxazol-2-yl)propan-1-one [Rattus norvegicus]; 0.0000032 mM for 7-(3-fluorophenyl)-1-(5-pyridin-2-yl-1,3-oxazol-2-yl)hept-6-yn-1-one [Rattus norvegicus]; 0.0000032 mM for 7-(4-fluorophenyl)-1-(5-pyridin-2-yl-1,3-oxazol-2-yl)heptan-1-one [Rattus norvegicus]; 0.0000033 mM for 7-(3-methylphenyl)-1-(5-pyridin-2-yl-1,3-oxazol-2-yl)heptan-1-one [Rattus norvegicus]; 0.0000033 mM for 7-[2-(methylsulfanyl)phenyl]-1-(5-pyridin-2-yl-1,3-oxazol-2-yl)heptan-1-one [Rattus norvegicus]; 0.0000034 mM for 3-(4-phenoxyphenyl)-1-(5-pyridin-2-yl-1,3-oxazol-2-yl)propan-1-one [Rattus norvegicus]; 0.000004 mM for 1-(5-pyridin-2-yl-1,3-oxazol-2-yl)-7-[2-(trifluoromethyl)phenyl]heptan-1-one [Rattus norvegicus]; 0.000004 mM for 1-(5-pyridin-2-yl-1,3-oxazol-2-yl)-7-[4-(trifluoromethyl)phenyl]heptan-1-one [Rattus norvegicus]; 0.000004 mM for 2-[(4-phenylbutyl)thio]-1-(5-pyridin-2-yl-1,3-oxazol-2-yl)ethanone [Rattus norvegicus]
Ki: 0.0000042 mM for 7-[3-(methylsulfanyl)phenyl]-1-(5-pyridin-2-yl-1,3-oxazol-2-yl)heptan-1-one [Rattus norvegicus]; 0.0000043 mM for 1-(5-pyridin-2-yl-1,3-oxazol-2-yl)-7-(2-thienyl)heptan-1-one [Rattus norvegicus]; 0.0000047 mM for 7-phenyl-1-(5-pyridin-2-yl-1,3-oxazol-2-yl)heptan-1-one [Rattus norvegicus]; 0.000005 mM for 3-[4-[hydroxy(phenyl)methyl]cyclohexa-1,5-dien-1-yl]-1-(5-pyridin-2-yl-1,3-oxazol-2-yl)propan-1-one [Homo sapiens]; 0.000005 mM for 7-(2,3-dichlorophenyl)-1-(5-pyridin-2-yl-1,3-oxazol-2-yl)hept-6-yn-1-one [Rattus norvegicus]; 0.0000051 mM for 1-(5-pyridin-2-yl-1,3-oxazol-2-yl)-7-(3-thienyl)heptan-1-one [Rattus norvegicus]; 0.0000056 mM for 7-[4-(tert-butylamino)phenyl]-1-(5-pyridin-2-yl-1,3-oxazol-2-yl)heptan-1-one [Rattus norvegicus]; 0.0000058 mM for 7-(2-methoxyphenyl)-1-(5-pyridin-2-yl-1,3-oxazol-2-yl)heptan-1-one [Rattus norvegicus]; 0.0000062 mM for 7-(4-methoxyphenyl)-1-(5-pyridin-2-yl-1,3-oxazol-2-yl)heptan-1-one [Rattus norvegicus]; 0.0000065 mM for 7-(4-nitrophenyl)-1-(5-pyridin-2-yl-1,3-oxazol-2-yl)heptan-1-one [Rattus norvegicus]; 0.000007 mM for 7-(3-chlorophenyl)-1-(5-pyridin-2-yl-1,3-oxazol-2-yl)hept-6-yn-1-one [Rattus norvegicus]; 0.0000075 mM for 8-phenyl-1-(5-pyridin-2-yl-1,3-oxazol-2-yl)octan-1-one [Rattus norvegicus]; 0.000008 mM for 2-hydroxy-7-phenyl-1-(5-pyridin-2-yl-1,3-oxazol-2-yl)heptan-1-one [Rattus norvegicus]; 0.000008 mM for 7-(2-fluorophenyl)-1-(5-pyridin-2-yl-1,3-oxazol-2-yl)hept-6-yn-1-one [Rattus norvegicus]; 0.000008 mM for 9-phenyl-1-(5-pyridin-2-yl-1,3-oxazol-2-yl)nonan-1-one [Rattus norvegicus]; 0.00001 mM for 1-(5-pyridin-2-yl-1,3-oxazol-2-yl)-7-[3-(trifluoromethyl)phenyl]hept-6-yn-1-one [Rattus norvegicus]; 0.000011 mM for 6-phenyl-1-(5-pyridin-2-yl-1,3-oxazol-2-yl)hexan-1-one [Rattus norvegicus]; 0.000011 mM for 7-naphthalen-2-yl-1-(5-pyridin-2-yl-1,3-oxazol-2-yl)heptan-1-one [Rattus norvegicus]; 0.000012 mM for tert-butyl [3-[7-oxo-7-(5-pyridin-2-yl-1,3-oxazol-2-yl)hept-1-yn-1-yl]phenyl]carbamate [Rattus norvegicus]; 0.000013 mM for 7-(2-chlorophenyl)-1-(5-pyridin-2-yl-1,3-oxazol-2-yl)hept-6-yn-1-one [Rattus norvegicus]; 0.000014 mM for 6-phenoxy-1-(5-pyridin-2-yl-1,3-oxazol-2-yl)hexan-1-one [Rattus norvegicus]; 0.000016 mM for 1-(5-pyridin-2-yl-1,3-oxazol-2-yl)-7-[2-(trifluoromethyl)phenyl]hept-6-yn-1-one [Rattus norvegicus]; 0.000017 mM for 7-(2-nitrophenyl)-1-(5-pyridin-2-yl-1,3-oxazol-2-yl)hept-6-yn-1-one [Rattus norvegicus]; 0.000019 mM for methyl 4-[7-oxo-7-(5-pyridin-2-yl-1,3-oxazol-2-yl)heptyl]benzenesulfinate [Rattus norvegicus]; 0.00002 mM for 7-(4-chlorophenyl)-1-(5-pyridin-2-yl-1,3-oxazol-2-yl)hept-6-yn-1-one [Rattus norvegicus]; 0.000022 mM for 11-phenyl-1-(5-pyridin-2-yl-1,3-oxazol-2-yl)undecan-1-one [Rattus norvegicus]; 0.000023 mM for tert-butyl [4-[7-oxo-7-(5-pyridin-2-yl-1,3-oxazol-2-yl)hept-1-yn-1-yl]phenyl]carbamate [Rattus norvegicus]; 0.000025 mM for 5-(benzylthio)-1-(5-pyridin-2-yl-1,3-oxazol-2-yl)pentan-1-one [Rattus norvegicus]; 0.000025 mM for 3-[3-(benzyloxy)phenyl]-1-(5-pyridin-2-yl-1,3-oxazol-2-yl)propan-1-one [Rattus norvegicus]; 0.000025 mM for 7-phenyl-1-(5-pyridin-2-yl-1,3-oxazol-2-yl)hept-6-yn-1-one [Rattus norvegicus]; 0.000025 mM for methyl 4-[7-oxo-7-(5-pyridin-2-yl-1,3-oxazol-2-yl)hept-1-yn-1-yl]benzoate [Rattus norvegicus]; 0.000027 mM for 7-(4-chlorophenyl)-1-(5-pyridin-2-yl-1,3-oxazol-2-yl)heptan-1-one [Rattus norvegicus]; 0.00003 mM for 7-(3-aminophenyl)-1-(5-pyridin-2-yl-1,3-oxazol-2-yl)heptan-1-one [Rattus norvegicus]; 0.00003 mM for methyl 3-[7-oxo-7-(5-pyridin-2-yl-1,3-oxazol-2-yl)hept-1-yn-1-yl]benzoate [Rattus norvegicus]; 0.000031 mM for 7-(4-nitrophenyl)-1-(5-pyridin-2-yl-1,3-oxazol-2-yl)hept-6-yn-1-one [Rattus norvegicus]; 0.000032 mM for 7-pyridin-3-yl-1-(5-pyridin-2-yl-1,3-oxazol-2-yl)heptan-1-one [Rattus norvegicus]; 0.000033 mM for 5-phenyl-1-(5-pyridin-2-yl-1,3-oxazol-2-yl)pentan-1-one [Rattus norvegicus]; 0.000034 mM for methyl 2-[7-oxo-7-(5-pyridin-2-yl-1,3-oxazol-2-yl)hept-1-yn-1-yl]benzoate [Rattus norvegicus]
Ki: 0.000035 mM for 3-hydroxy-7-phenyl-1-(5-pyridin-2-yl-1,3-oxazol-2-yl)heptan-1-one [Rattus norvegicus]; 0.000035 mM for 7-hydroxy-7-phenyl-1-(5-pyridin-2-yl-1,3-oxazol-2-yl)heptan-1-one [Rattus norvegicus]; 0.000036 mM for 7-(4-fluorophenyl)-1-(5-pyridin-2-yl-1,3-oxazol-2-yl)hept-6-yn-1-one [Rattus norvegicus]; 0.000037 mM for methyl 2-[7-oxo-7-(5-pyridin-2-yl-1,3-oxazol-2-yl)heptyl]benzenesulfinate [Rattus norvegicus]; 0.00004 mM for 6-[methyl(phenyl)amino]-1-(5-pyridin-2-yl-1,3-oxazol-2-yl)hexan-1-one [Rattus norvegicus]; 0.000055 mM for 5-(benzyloxy)-1-(5-pyridin-2-yl-1,3-oxazol-2-yl)pentan-1-one [Rattus norvegicus]; 0.00006 mM for 2-(4-phenylbutoxy)-1-(5-pyridin-2-yl-1,3-oxazol-2-yl)ethanone [Rattus norvegicus]; 0.000063 mM for 4-(2-phenylethoxy)-1-(5-pyridin-2-yl-1,3-oxazol-2-yl)butan-1-one [Rattus norvegicus]; 0.000075 mM for 1-(5-pyridin-2-yl-1,3-oxazol-2-yl)-7-[4-(trifluoromethyl)phenyl]hept-6-yn-1-one [Rattus norvegicus]; 0.00009 mM for 3-(3-phenylpropoxy)-1-(5-pyridin-2-yl-1,3-oxazol-2-yl)propan-1-one [Rattus norvegicus]; 0.00012 mM for 4-phenyl-1-(5-pyridin-2-yl-1,3-oxazol-2-yl)butan-1-one [Rattus norvegicus]; 0.00012 mM for 7-pyridin-2-yl-1-(5-pyridin-2-yl-1,3-oxazol-2-yl)heptan-1-one [Rattus norvegicus]; 0.00015 mM for 7-pyridin-4-yl-1-(5-pyridin-2-yl-1,3-oxazol-2-yl)hept-6-yn-1-one [Rattus norvegicus]; 0.0002 mM for 5-[benzyl(methyl)amino]-1-(5-pyridin-2-yl-1,3-oxazol-2-yl)pentan-1-one [Rattus norvegicus]; 0.0002 mM for 3-[methyl(3-phenylpropyl)amino]-1-(5-pyridin-2-yl-1,3-oxazol-2-yl)propan-1-one [Rattus norvegicus]; 0.0002 mM for 6-hydroxy-7-phenyl-1-(5-pyridin-2-yl-1,3-oxazol-2-yl)heptan-1-one [Rattus norvegicus]; 0.00028 mM for 7-pyridin-2-yl-1-(5-pyridin-2-yl-1,3-oxazol-2-yl)hept-6-yn-1-one [Rattus norvegicus]; 0.0003 mM for 7-pyridin-3-yl-1-(5-pyridin-2-yl-1,3-oxazol-2-yl)hept-6-yn-1-one [Rattus norvegicus]; 0.0005 mM for 4-hydroxy-7-phenyl-1-(5-pyridin-2-yl-1,3-oxazol-2-yl)heptan-1-one [Rattus norvegicus]; 0.0008 mM for 2-chloro-1-(5-pyridin-2-yl-1,3-oxazol-2-yl)ethanone [Rattus norvegicus]; 0.0008 mM for cyclopentyl(5-pyridin-2-yl-1,3-oxazol-2-yl)methanone [Rattus norvegicus]; 0.001 mM for 2-[(4-phenylbutyl)sulfinyl]-1-(5-pyridin-2-yl-1,3-oxazol-2-yl)ethanone [Rattus norvegicus]; 0.001 mM for 6-(phenylsulfinyl)-1-(5-pyridin-2-yl-1,3-oxazol-2-yl)hexan-1-one [Rattus norvegicus]; 0.0015 mM for 5-hydroxy-7-phenyl-1-(5-pyridin-2-yl-1,3-oxazol-2-yl)heptan-1-one [Rattus norvegicus]; 0.0018 mM for methyl 6-oxo-6-(5-pyridin-2-yl-1,3-oxazol-2-yl)hexanoate [Rattus norvegicus]; 0.002 mM for 2-[methyl(4-phenylbutyl)amino]-1-(5-pyridin-2-yl-1,3-oxazol-2-yl)ethanol [Rattus norvegicus]; 0.0021 mM for 2-[3-(benzyloxy)phenoxy]-1-(5-pyridin-2-yl-1,3-oxazol-2-yl)ethanone [Rattus norvegicus]; 0.0025 mM for 5-(benzylsulfinyl)-1-(5-pyridin-2-yl-1,3-oxazol-2-yl)pentan-1-one [Rattus norvegicus]; 0.0025 mM for cyclopropyl(5-pyridin-2-yl-1,3-oxazol-2-yl)methanone [Rattus norvegicus]; 0.0031 mM for 6-oxo-N-phenyl-6-(5-pyridin-2-yl-1,3-oxazol-2-yl)hexanamide [Rattus norvegicus]; 0.0035 mM for 4-[methyl(2-phenylethyl)amino]-1-(5-pyridin-2-yl-1,3-oxazol-2-yl)butan-1-one [Rattus norvegicus]; 0.0053 mM for 2-[4-(benzyloxy)phenoxy]-1-(5-pyridin-2-yl-1,3-oxazol-2-yl)ethanone [Rattus norvegicus]; 0.006 mM for 6-(phenylsulfonyl)-1-(5-pyridin-2-yl-1,3-oxazol-2-yl)hexan-1-one [Rattus norvegicus]; 0.007 mM for methyl 5-oxo-5-(5-pyridin-2-yl-1,3-oxazol-2-yl)pentanoate [Rattus norvegicus]; 0.02 mM for 2-[(4-phenylbutyl)sulfonyl]-1-(5-pyridin-2-yl-1,3-oxazol-2-yl)ethanone [Rattus norvegicus]; 0.02 mM for N-benzyl-5-oxo-5-(5-pyridin-2-yl-1,3-oxazol-2-yl)pentanamide [Rattus norvegicus]
Names used: FAAH [Homo sapiens, Rattus norvegicus]

Kimball, F.S.; Romero, F.A.; Ezzili, C.; Garfunkle, J.; Rayl, T.J.; Hochstatter, D.G.; Hwang, I.; Boger, D.L. Optimization of alpha-ketooxazole inhibitors of fatty acid amide hydrolase (2008), J. Med. Chem., 51, 937-947.
Organisms: Homo sapiens, Rattus norvegicus
Protein: recombinantly expressed in COS-7 cells [Homo sapiens]; recombinantly expressed in Escherichia coli [Rattus norvegicus]
Substrates and products: oleamide + H2O -> oleic acid + NH3 [Homo sapiens, Rattus norvegicus]
Inhibitors (-): 1-(1,3-oxazol-2-yl)-3-(4-phenoxyphenyl)propan-1-one [Rattus norvegicus]; 1-(1,3-oxazol-2-yl)-3-[4-(phenoxymethyl)phenyl]propan-1-one [Rattus norvegicus]; 1-(1,3-oxazol-2-yl)-7-phenylheptan-1-one [Rattus norvegicus]; 1-(5-iodo-1,3-oxazol-2-yl)-3-(4-phenoxyphenyl)propan-1-one [Rattus norvegicus]; 1-(5-iodo-1,3-oxazol-2-yl)-3-[4-(phenoxymethyl)phenyl]propan-1-one [Rattus norvegicus]; 1-(5-iodo-1,3-oxazol-2-yl)-7-phenylheptan-1-one [Rattus norvegicus]; 1-([4'-[3-(1,3-oxazol-2-yl)propyl]biphenyl-4-yl]methyl)piperidine [Rattus norvegicus]; 2-(3-biphenyl-4-ylpropanoyl)-1,3-oxazole-5-carbonitrile [Rattus norvegicus]; 2-(3-biphenyl-4-ylpropanoyl)-1,3-oxazole-5-carboxamide [Rattus norvegicus]; 2-(3-biphenyl-4-ylpropanoyl)-1,3-oxazole-5-carboxylic acid [Rattus norvegicus]; 2-(3-biphenyl-4-ylpropanoyl)-N,N-dimethyl-1,3-oxazole-5-carboxamide [Rattus norvegicus]; 2-(7-phenylheptanoyl)-1,3-oxazole-5-carbonitrile [Rattus norvegicus]; 2-(7-phenylheptanoyl)-1,3-oxazole-5-carboxamide [Rattus norvegicus]; 2-(7-phenylheptanoyl)-1,3-oxazole-5-carboxylic acid [Rattus norvegicus]; 2-[3-(4-phenoxyphenyl)propanoyl]-1,3-oxazole-5-carbonitrile [Homo sapiens, Rattus norvegicus]; 2-[3-(4-phenoxyphenyl)propanoyl]-1,3-oxazole-5-carboxamide [Rattus norvegicus]; 2-[3-(4-phenoxyphenyl)propanoyl]-1,3-oxazole-5-carboxylic acid [Rattus norvegicus]; 2-[3-[4-(phenoxymethyl)phenyl]propanoyl]-1,3-oxazole-5-carbonitrile [Homo sapiens, Rattus norvegicus]; 2-[3-[4-(phenoxymethyl)phenyl]propanoyl]-1,3-oxazole-5-carboxamide [Rattus norvegicus]; 2-[3-[4-(phenoxymethyl)phenyl]propanoyl]-1,3-oxazole-5-carboxylic acid [Rattus norvegicus]; 3-(4-anilinophenyl)-1-(5-pyridin-2-yl-1,3-oxazol-2-yl)propan-1-one [Rattus norvegicus]; 3-(4-benzylphenyl)-1-(5-pyridin-2-yl-1,3-oxazol-2-yl)propan-1-one [Rattus norvegicus]; 3-(4-phenoxyphenyl)-1-(5-pyridin-2-yl-1,3-oxazol-2-yl)propan-1-one [Rattus norvegicus]; 3-(4-phenoxyphenyl)-1-[5-(trifluoromethyl)-1,3-oxazol-2-yl]propan-1-one [Homo sapiens, Rattus norvegicus]; 3-biphenyl-4-yl-1-(1,3-oxazol-2-yl)propan-1-one [Rattus norvegicus]; 3-biphenyl-4-yl-1-(5-iodo-1,3-oxazol-2-yl)propan-1-one [Rattus norvegicus]; 3-biphenyl-4-yl-1-(5-pyridin-2-yl-1,3-oxazol-2-yl)propan-1-one [Homo sapiens, Rattus norvegicus]; 3-biphenyl-4-yl-1-(5-pyridin-3-yl-1,3-oxazol-2-yl)propan-1-one [Rattus norvegicus]; 3-biphenyl-4-yl-1-(5-pyridin-4-yl-1,3-oxazol-2-yl)propan-1-one [Rattus norvegicus]; 3-biphenyl-4-yl-1-[5-(methylthio)-1,3-oxazol-2-yl]propan-1-one [Rattus norvegicus]; 3-biphenyl-4-yl-1-[5-(trifluoroacetyl)-1,3-oxazol-2-yl]propan-1-one [Rattus norvegicus]; 3-biphenyl-4-yl-1-[5-(trifluoromethyl)-1,3-oxazol-2-yl]propan-1-one [Rattus norvegicus]; 3-biphenyl-4-yl-1-[5-[6-(1H-tetrazol-1-yl)pyridin-2-yl]-1,3-oxazol-2-yl]propan-1-one [Rattus norvegicus]; 3-[4-(benzyloxy)phenyl]-1-(5-pyridin-2-yl-1,3-oxazol-2-yl)propan-1-one [Rattus norvegicus]; 3-[4-(phenoxymethyl)phenyl]-1-(5-pyridin-2-yl-1,3-oxazol-2-yl)propan-1-one [Homo sapiens, Rattus norvegicus]; 3-[4-(phenoxymethyl)phenyl]-1-[5-(trifluoromethyl)-1,3-oxazol-2-yl]propan-1-one [Homo sapiens, Rattus norvegicus]; 3-[4-(phenoxymethyl)phenyl]-1-[5-[6-(1H-tetrazol-5-yl)pyridin-2-yl]-1,3-oxazol-2-yl]propan-1-one [Rattus norvegicus]; 3-[4-(phenylthio)phenyl]-1-(5-pyridin-2-yl-1,3-oxazol-2-yl)propan-1-one [Rattus norvegicus]; 3-[4-[hydroxy(phenyl)methyl]phenyl]-1-(5-pyridin-2-yl-1,3-oxazol-2-yl)propan-1-one [Rattus norvegicus]; 4-[2-(3-biphenyl-4-ylpropanoyl)-1,3-oxazol-5-yl]pyridine-2-carboxylic acid [Rattus norvegicus]; 5-[2-(3-biphenyl-4-ylpropanoyl)-1,3-oxazol-5-yl]pyridine-2-carboxylic acid [Rattus norvegicus]; 6-(2-[3-[4'-(morpholin-4-ylmethyl)biphenyl-4-yl]propyl]-1,3-oxazol-5-yl)pyridine-2-carboxylic acid [Rattus norvegicus]; 6-(2-[3-[4'-(piperidin-1-ylmethyl)biphenyl-4-yl]propyl]-1,3-oxazol-5-yl)pyridine-2-carboxylic acid [Rattus norvegicus]; 6-(2-[3-[4'-(pyrrolidin-1-ylmethyl)biphenyl-4-yl]propyl]-1,3-oxazol-5-yl)pyridine-2-carboxylic acid [Rattus norvegicus]; 6-(2-[3-[4'-(thiomorpholin-4-ylmethyl)biphenyl-4-yl]propyl]-1,3-oxazol-5-yl)pyridine-2-carboxylic acid [Rattus norvegicus]
Inhibitors (-): 6-(2-[3-[4-(phenoxymethyl)phenyl]propanoyl]-1,3-oxazol-5-yl)pyridine-2-carbonitrile [Rattus norvegicus]; 6-(2-[3-[4-(phenoxymethyl)phenyl]propanoyl]-1,3-oxazol-5-yl)pyridine-2-carboxylic acid [Rattus norvegicus]; 6-(2-[3-[4-(phenoxymethyl)phenyl]propanoyl]-1,3-oxazol-5-yl)pyridine-3-carboxylic acid [Rattus norvegicus]; 6-(2-[3-[4-(piperidin-4-yloxy)phenyl]propyl]-1,3-oxazol-5-yl)pyridine-2-carboxylic acid [Rattus norvegicus]; 6-[2-(3-biphenyl-4-yl-1-hydroxypropyl)-1,3-oxazol-5-yl]nicotinic acid [Rattus norvegicus]; 6-[2-(3-biphenyl-4-yl-1-hydroxypropyl)-1,3-oxazol-5-yl]pyridine-2-carboxamide [Rattus norvegicus]; 6-[2-(3-biphenyl-4-yl-1-hydroxypropyl)-1,3-oxazol-5-yl]pyridine-2-carboxylic acid [Rattus norvegicus]; 6-[2-(3-biphenyl-4-yl-1-hydroxypropyl)-1,3-oxazol-5-yl]pyridine-3-carboxamide [Rattus norvegicus]; 6-[2-(3-biphenyl-4-ylpropanoyl)-1,3-oxazol-5-yl]nicotinamide [Rattus norvegicus]; 6-[2-(3-biphenyl-4-ylpropanoyl)-1,3-oxazol-5-yl]nicotinic acid [Rattus norvegicus]; 6-[2-(3-biphenyl-4-ylpropanoyl)-1,3-oxazol-5-yl]pyridine-2-carbonitrile [Rattus norvegicus]; 6-[2-(3-biphenyl-4-ylpropanoyl)-1,3-oxazol-5-yl]pyridine-2-carboxamide [Rattus norvegicus]; 6-[2-(3-biphenyl-4-ylpropanoyl)-1,3-oxazol-5-yl]pyridine-2-carboxylic acid [Rattus norvegicus]; 6-[2-(3-biphenyl-4-ylpropyl)-1,3-oxazol-5-yl]nicotinamide [Rattus norvegicus]; 6-[2-(3-biphenyl-4-ylpropyl)-1,3-oxazol-5-yl]nicotinic acid [Rattus norvegicus]; 6-[2-(3-biphenyl-4-ylpropyl)-1,3-oxazol-5-yl]pyridine-2-carboxamide [Rattus norvegicus]; 6-[2-(3-biphenyl-4-ylpropyl)-1,3-oxazol-5-yl]pyridine-2-carboxylic acid [Rattus norvegicus]; 6-[2-(3-[4'-[(4-aminopiperazin-1-yl)methyl]biphenyl-4-yl]propyl)-1,3-oxazol-5-yl]pyridine-2-carboxylic acid [Rattus norvegicus]; 6-[2-(7-phenylheptanoyl)-1,3-oxazol-5-yl]nicotinic acid [Rattus norvegicus]; 6-[2-(7-phenylheptanoyl)-1,3-oxazol-5-yl]pyridine-2-carbonitrile [Rattus norvegicus]; 6-[2-(7-phenylheptanoyl)-1,3-oxazol-5-yl]pyridine-2-carboxylic acid [Rattus norvegicus]; 6-[2-[3-(4-phenoxyphenyl)propanoyl]-1,3-oxazol-5-yl]nicotinic acid [Rattus norvegicus]; 6-[2-[3-(4-phenoxyphenyl)propanoyl]-1,3-oxazol-5-yl]pyridine-2-carboxylic acid [Rattus norvegicus]; 6-[2-[3-(4-[[1-(tert-butoxycarbonyl)piperidin-4-yl]oxy]phenyl)propyl]-1,3-oxazol-5-yl]pyridine-2-carboxylic acid [Rattus norvegicus]; 7-phenyl-1-(5-pyridin-2-yl-1,3-oxazol-2-yl)heptan-1-one [Rattus norvegicus]; 7-phenyl-1-[5-(trifluoromethyl)-1,3-oxazol-2-yl]heptan-1-one [Rattus norvegicus]; 7-phenyl-1-[5-[6-(1H-tetrazol-5-yl)pyridin-2-yl]-1,3-oxazol-2-yl]heptan-1-one [Rattus norvegicus]; ethyl 6-[2-(3-biphenyl-4-ylpropanoyl)-1,3-oxazol-5-yl]pyridine-2-carboxylate [Rattus norvegicus]; methyl 2-(3-biphenyl-4-ylpropanoyl)-1,3-oxazole-5-carboxylate [Homo sapiens, Rattus norvegicus]; methyl 2-(3-biphenyl-4-ylpropanoyl)-1,3-oxazole-5-sulfinate [Rattus norvegicus]; methyl 2-(7-phenylheptanoyl)-1,3-oxazole-5-carboxylate [Rattus norvegicus]; methyl 2-[3-(4-phenoxyphenyl)propanoyl]-1,3-oxazole-5-carboxylate [Rattus norvegicus]; methyl 2-[3-[4-(phenoxymethyl)phenyl]propanoyl]-1,3-oxazole-5-carboxylate [Rattus norvegicus]; methyl 4-[2-(3-biphenyl-4-ylpropanoyl)-1,3-oxazol-5-yl]pyridine-2-carboxylate [Rattus norvegicus]; methyl 5-[2-(3-biphenyl-4-ylpropanoyl)-1,3-oxazol-5-yl]pyridine-2-carboxylate [Rattus norvegicus]; methyl 6-(2-[3-[4'-(morpholin-4-ylmethyl)biphenyl-4-yl]propyl]-1,3-oxazol-5-yl)pyridine-2-carboxylate [Rattus norvegicus]; methyl 6-(2-[3-[4'-(piperidin-1-ylmethyl)biphenyl-4-yl]propyl]-1,3-oxazol-5-yl)pyridine-2-carboxylate [Rattus norvegicus]; methyl 6-(2-[3-[4'-(pyrrolidin-1-ylmethyl)biphenyl-4-yl]propyl]-1,3-oxazol-5-yl)pyridine-2-carboxylate [Rattus norvegicus]; methyl 6-(2-[3-[4'-(thiomorpholin-4-ylmethyl)biphenyl-4-yl]propyl]-1,3-oxazol-5-yl)pyridine-2-carboxylate [Rattus norvegicus]; methyl 6-(2-[3-[4-(phenoxymethyl)phenyl]propanoyl]-1,3-oxazol-5-yl)pyridine-2-carboxylate [Rattus norvegicus]; methyl 6-(2-[3-[4-(phenoxymethyl)phenyl]propanoyl]-1,3-oxazol-5-yl)pyridine-3-carboxylate [Rattus norvegicus]
Inhibitors (-): methyl 6-(2-[3-[4-(piperidin-4-yloxy)phenyl]propyl]-1,3-oxazol-5-yl)pyridine-2-carboxylate [Rattus norvegicus]; methyl 6-[2-(3-biphenyl-4-yl-1-hydroxypropyl)-1,3-oxazol-5-yl]pyridine-2-carboxylate [Rattus norvegicus]; methyl 6-[2-(3-biphenyl-4-yl-1-hydroxypropyl)-1,3-oxazol-5-yl]pyridine-3-carboxylate [Rattus norvegicus]; methyl 6-[2-(3-biphenyl-4-ylpropanoyl)-1,3-oxazol-5-yl]pyridine-2-carboxylate [Homo sapiens, Rattus norvegicus]; methyl 6-[2-(3-biphenyl-4-ylpropanoyl)-1,3-oxazol-5-yl]pyridine-3-carboxylate [Rattus norvegicus]; methyl 6-[2-(3-biphenyl-4-ylpropyl)-1,3-oxazol-5-yl]pyridine-2-carboxylate [Rattus norvegicus]; methyl 6-[2-(3-biphenyl-4-ylpropyl)-1,3-oxazol-5-yl]pyridine-3-carboxylate [Rattus norvegicus]; methyl 6-[2-(3-[4'-[(dimethylamino)methyl]biphenyl-4-yl]propyl)-1,3-oxazol-5-yl]pyridine-2-carboxylate [Rattus norvegicus]; methyl 6-[2-(7-phenylheptanoyl)-1,3-oxazol-5-yl]pyridine-2-carboxylate [Rattus norvegicus]; methyl 6-[2-(7-phenylheptanoyl)-1,3-oxazol-5-yl]pyridine-3-carboxylate [Rattus norvegicus]; methyl 6-[2-[3-(4-phenoxyphenyl)propanoyl]-1,3-oxazol-5-yl]pyridine-2-carboxylate [Rattus norvegicus]; methyl 6-[2-[3-(4-phenoxyphenyl)propanoyl]-1,3-oxazol-5-yl]pyridine-3-carboxylate [Rattus norvegicus]; methyl 6-[2-[3-(4-[[1-(tert-butoxycarbonyl)piperidin-4-yl]oxy]phenyl)propyl]-1,3-oxazol-5-yl]pyridine-2-carboxylate [Rattus norvegicus]; N,N-dimethyl-2-(7-phenylheptanoyl)-1,3-oxazole-5-carboxamide [Rattus norvegicus]; N,N-dimethyl-2-[3-(4-phenoxyphenyl)propanoyl]-1,3-oxazole-5-carboxamide [Rattus norvegicus]; N,N-dimethyl-2-[3-[4-(phenoxymethyl)phenyl]propanoyl]-1,3-oxazole-5-carboxamide [Rattus norvegicus]; N-methyl-2-(7-phenylheptanoyl)-1,3-oxazole-5-carboxamide [Rattus norvegicus]; N-methyl-2-[3-(4-phenoxyphenyl)propanoyl]-1,3-oxazole-5-carboxamide [Rattus norvegicus]; N-methyl-2-[3-[4-(phenoxymethyl)phenyl]propanoyl]-1,3-oxazole-5-carboxamide [Rattus norvegicus]
Ki: 0.0000002 mM for 2-(3-biphenyl-4-ylpropanoyl)-1,3-oxazole-5-carbonitrile [Rattus norvegicus]; 0.00000026 mM for methyl 2-(3-biphenyl-4-ylpropanoyl)-1,3-oxazole-5-carboxylate [Homo sapiens]; 0.0000003 mM for 6-(2-[3-[4-(phenoxymethyl)phenyl]propanoyl]-1,3-oxazol-5-yl)pyridine-2-carbonitrile [Rattus norvegicus]; 0.0000004 mM for 2-(7-phenylheptanoyl)-1,3-oxazole-5-carbonitrile [Rattus norvegicus]; 0.0000005 mM for 2-[3-[4-(phenoxymethyl)phenyl]propanoyl]-1,3-oxazole-5-carbonitrile [Rattus norvegicus]; 0.00000051 mM for 2-[3-[4-(phenoxymethyl)phenyl]propanoyl]-1,3-oxazole-5-carbonitrile [Homo sapiens]; 0.0000006 mM for methyl 5-[2-(3-biphenyl-4-ylpropanoyl)-1,3-oxazol-5-yl]pyridine-2-carboxylate [Rattus norvegicus]; 0.00000067 mM for 3-[4-(phenoxymethyl)phenyl]-1-[5-(trifluoromethyl)-1,3-oxazol-2-yl]propan-1-one [Homo sapiens]; 0.0000007 mM for 3-biphenyl-4-yl-1-[5-(trifluoromethyl)-1,3-oxazol-2-yl]propan-1-one [Rattus norvegicus]; 0.00000075 mM for 3-biphenyl-4-yl-1-(5-pyridin-2-yl-1,3-oxazol-2-yl)propan-1-one [Rattus norvegicus]; 0.0000008 mM for 2-[3-(4-phenoxyphenyl)propanoyl]-1,3-oxazole-5-carbonitrile [Rattus norvegicus]; 0.0000008 mM for 3-[4-(phenoxymethyl)phenyl]-1-[5-(trifluoromethyl)-1,3-oxazol-2-yl]propan-1-one [Rattus norvegicus]; 0.0000008 mM for 7-phenyl-1-[5-(trifluoromethyl)-1,3-oxazol-2-yl]heptan-1-one [Rattus norvegicus]; 0.00000085 mM for 2-[3-(4-phenoxyphenyl)propanoyl]-1,3-oxazole-5-carbonitrile [Homo sapiens]; 0.0000009 mM for methyl 2-(7-phenylheptanoyl)-1,3-oxazole-5-carboxylate [Rattus norvegicus]; 0.000001 mM for 3-(4-phenoxyphenyl)-1-[5-(trifluoromethyl)-1,3-oxazol-2-yl]propan-1-one [Homo sapiens]; 0.000001 mM for 3-[4-(phenoxymethyl)phenyl]-1-(5-pyridin-2-yl-1,3-oxazol-2-yl)propan-1-one [Rattus norvegicus]; 0.000001 mM for 3-[4-[hydroxy(phenyl)methyl]phenyl]-1-(5-pyridin-2-yl-1,3-oxazol-2-yl)propan-1-one [Rattus norvegicus]; 0.0000011 mM for 3-biphenyl-4-yl-1-(5-pyridin-3-yl-1,3-oxazol-2-yl)propan-1-one [Rattus norvegicus]; 0.0000012 mM for methyl 6-[2-(3-biphenyl-4-ylpropanoyl)-1,3-oxazol-5-yl]pyridine-2-carboxylate [Homo sapiens, Rattus norvegicus]; 0.0000012 mM for 6-[2-(3-biphenyl-4-ylpropanoyl)-1,3-oxazol-5-yl]pyridine-2-carboxamide [Rattus norvegicus]; 0.0000012 mM for methyl 2-(3-biphenyl-4-ylpropanoyl)-1,3-oxazole-5-sulfinate [Rattus norvegicus]; 0.0000013 mM for 3-[4-(benzyloxy)phenyl]-1-(5-pyridin-2-yl-1,3-oxazol-2-yl)propan-1-one [Rattus norvegicus]; 0.0000013 mM for 6-[2-(3-biphenyl-4-yl-1-hydroxypropyl)-1,3-oxazol-5-yl]pyridine-3-carboxamide [Rattus norvegicus]; 0.0000013 mM for 6-[2-(3-biphenyl-4-ylpropanoyl)-1,3-oxazol-5-yl]nicotinamide [Rattus norvegicus]; 0.0000015 mM for methyl 2-(3-biphenyl-4-ylpropanoyl)-1,3-oxazole-5-carboxylate [Rattus norvegicus]; 0.0000015 mM for methyl 4-[2-(3-biphenyl-4-ylpropanoyl)-1,3-oxazol-5-yl]pyridine-2-carboxylate [Rattus norvegicus]; 0.0000016 mM for methyl 2-[3-[4-(phenoxymethyl)phenyl]propanoyl]-1,3-oxazole-5-carboxylate [Rattus norvegicus]; 0.0000017 mM for methyl 2-[3-(4-phenoxyphenyl)propanoyl]-1,3-oxazole-5-carboxylate [Rattus norvegicus]; 0.000002 mM for 3-(4-anilinophenyl)-1-(5-pyridin-2-yl-1,3-oxazol-2-yl)propan-1-one [Rattus norvegicus]; 0.000002 mM for 3-(4-phenoxyphenyl)-1-[5-(trifluoromethyl)-1,3-oxazol-2-yl]propan-1-one [Rattus norvegicus]; 0.000002 mM for N,N-dimethyl-2-(7-phenylheptanoyl)-1,3-oxazole-5-carboxamide [Rattus norvegicus]; 0.000002 mM for methyl 6-(2-[3-[4-(phenoxymethyl)phenyl]propanoyl]-1,3-oxazol-5-yl)pyridine-2-carboxylate [Rattus norvegicus]; 0.0000022 mM for 3-[4-(phenylthio)phenyl]-1-(5-pyridin-2-yl-1,3-oxazol-2-yl)propan-1-one [Rattus norvegicus]; 0.0000022 mM for methyl 6-[2-(3-biphenyl-4-ylpropanoyl)-1,3-oxazol-5-yl]pyridine-3-carboxylate [Rattus norvegicus]; 0.0000023 mM for 3-biphenyl-4-yl-1-(5-pyridin-4-yl-1,3-oxazol-2-yl)propan-1-one [Rattus norvegicus]; 0.0000029 mM for 3-biphenyl-4-yl-1-(5-pyridin-2-yl-1,3-oxazol-2-yl)propan-1-one [Homo sapiens]; 0.0000029 mM for 6-[2-(3-biphenyl-4-ylpropanoyl)-1,3-oxazol-5-yl]pyridine-2-carbonitrile [Rattus norvegicus]